MNXR198081: reaction in the MetaNetX namespace

Reaction: 2'-phospho-cyclic ADP-ribose + nicotinamide = NADP(+)
Mass and charge balanced.
Compounds:
- 2'-phospho-cyclic ADP-ribose (MNXM1371013; chebi:75970), C15H19N5O16P3, charge -3, SMILES NC1=[N+]2C=NC3=C1N=CN3[C@@H]1O[C@H](COP(=O)([O-])OP(=O)([O-])OC[C@H]3O[C@@H]2[C@H](O)[C@@H]3O)[C@@H](O)[C@H]1OP(=O)([O-])[O-]
- nicotinamide (MNXM216; chebi:17154), C6H6N2O, charge 0, SMILES NC(=O)C1=CC=CN=C1
- NADP(+) (MNXM5; chebi:58349), C21H25N7O17P3, charge -3, SMILES NC(=O)C1=CC=C[N+]([C@@H]2O[C@H](COP(=O)([O-])OP(=O)([O-])OC[C@H]3O[C@@H](N4C=NC5=C4N=CN=C5N)[C@H](OP(=O)([O-])[O-])[C@@H]3O)[C@@H](O)[C@H]2O)=C1

The same reaction in each source database:
- MetaCyc RXN-13971: NADP+ => 2'-phospho-cyclic ADP-ribose + nicotinamide
- Rhea 38603: NADP(+) = 2'-phospho-cyclic ADP-ribose + nicotinamide
